Organism: Homo sapiens
Location: Cytoplasm; perinuclear region
General function: Involved in signal transduction
Specific function: Binds specifically to GTP-Rho. May function in a Rho pathway to limit stress fiber formation and/or increase the turnover of F-actin structures in the absence of high levels of RhoA activity
Domains: HR1 (PF02185), BRO1 (PF03097)

Associated metabolites
Cyclic AMP; Guanosine triphosphate

Gene Ontology
Component: cell part; intracellular
Function: protein binding; binding
Process: regulation of biological process; biological regulation; regulation of cellular process; signal transduction

References
PMID 14702039, PMID 15489334, PMID 18669648, PMID 17974005, PMID 16777052, PMID 12473120, PMID 12221077

Protein: Rhophilin-2 (gene RHPN2, UniProt Q8IUC4, HMDBP08165, locus 19q13.11); also called 76 kDa RhoB effector protein, GTP-Rho-binding protein 2, p76RBE